Pathway figure: COVID-19: Mechanistic Model of the African Paradox Supports the Central Role of the NFKB Pathway
Paper: COVID-19: Mechanistic Model of the African Paradox Supports the Central Role of the NF-κB Pathway. Ralf Kircheis, et al. Viruses. 2021 Sep;13(9):1887. PMC8473087, F5
Candidate Homo sapiens genes, from OCR of the figure and alias matching: TMPRSS2, TLR3, TLR8, TLR7, ACE2, IRF7, IL10, IL13, IL4, TLR4, CXCL10, VCAM1, ICAM1

Caption: (a). SARS-CoV-2 binds to the ACE-2 receptor, followed by spike protein cleavage, membrane fusion, and endocytosis. RNA of single-stranded RNA viruses activates the Toll-like receptors TLR7 and TLR8. Double-stranded RNA intermediates are recognized by TLR3. TLR activation triggers transcription of the interferon-regulator factor (IRF) family, but also the activation of IKK (IκB kinases), phosphorylation, ubiquitination, and proteasomal degradation of the cytoplasmic inhibitor factor IκBα, and release of the NF-κB (p50/p65) to enter the nucleus. The final sequence of NF-κB activation is shared with multiple cytokine receptor- and TLR-mediated signal cascades, e.g., binding of TNFα or IL-1 to their receptors or binding of LPS to TLR4. Additionally, SARS-CoV-2 leads to TLR4-mediated and ER stress-induced NF-κB activation. NF-κB activation triggers gene expression for multiple pro-inflammatory cytokines and chemokines (with a typical M1/Th1 polarization pattern), adhesion molecules, and acute phase proteins. Released cytokines feed into accelerating feedback loops. In contrast, interferon-response factor (IRF)-related responses are largely independent of NF-κB translocation (a, red transparent area). Metabolic disorders, e.g., obesity and diabetes, lead to chronic NF-κB pre-activation via hyperglycemia-induced IKKβ overexpression, Protein kinase C (PKC) activation, and advanced glycosylation end products (AGEs) that bind to receptors for advanced glycosylation end products (RAGE) on vascular smooth muscle cells, leading to oxidant stress. NF-κB triggered cytokine (TNFα, IL-1β) expression feeds into accelerating feedback loops via TNFα/IL-1β receptor-triggered NF-κB activation and increased expression of RAGE (a, blue transparent area). Aging-related genotoxicity, inflammation, ER stress, and oxidative stress stimulate the NF-κB pathway. An “inflamm-aging”-associated dysregulation of cytokine homeostasis feeds into auto amplifying loops, enhancing the COVID-19-triggered acute NF-κB activation storm (a, yellow transparent area). The anti-helminth drug ivermectin and the anti-malaria drug artemisinin inhibit the NF-κB pathway at various steps, with artemisinin (a proteasome inhibitor) blocking the degradation of IκBα and the nuclear translocation of NF-κB. (b). Helminth infection induces M2/Th2 predisposition, Treg, and immunosuppressive cytokines IL-10 and TGFβ (b, green transparent area), which can counteract SARS-CoV-2-triggered NF-κB-mediated M1/Th1 polarization (a,b, green inserts). Duffy receptor-mediated transport and transcytosis of chemokines can enhance the migration, adhesion, and extravasation of macrophages and neutrophils even at sites distant to the initially SARS-CoV-2-infected cells (b, red transparent area), leading to the activation and damage of endothelial cells, vascular leakage, pulmonary edema, thromboembolism, and multiorgan endotheliitis (b, red insert). This effect may be reduced in geographical areas with prevalent DARC negativity. (a) represents a modification of previously published in https://pubmed.ncbi.nlm.nih.gov/33362782/ accessed on 8 September 2021.
